Ndufb5 (MGI:MGI:1913296)
GO-CAM causal activity model. Organism: Mus musculus.

Annotated activities:
- Ndufb5 has no recorded molecular function [no data found: GO_REF:0000015]
Other statements:
- Ndufb5 (located in mitochondrial inner membrane) [high throughput direct assay: PMID 12865426]
- Ndufb5 (located in mitochondrion (part of brain)) [high throughput direct assay: PMID 14651853]
- Ndufb5 (located in mitochondrion (part of heart)) [high throughput direct assay: PMID 14651853]
- Ndufb5 (located in mitochondrion (part of liver)) [high throughput direct assay: PMID 14651853]
- Ndufb5 (located in mitochondrion (part of metanephros)) [high throughput direct assay: PMID 14651853]
- Ndufb5 (located in mitochondrion) [high throughput direct assay: PMID 18614015]